MNXR196109: 2',3,4,4',6'-peptahydroxychalcone 4'-O-glucoside:oxygen oxidoreductase

Reaction: Bracteatin 6-O-glucoside + H2O = H(+) + 2',3,4,4',6'-pentahydroxychalcone 4'-O-beta-D-glucoside + O2
Mass and charge balanced.
Compounds:
- Bracteatin 6-O-glucoside (MNXM1369537; keggC:C16410), C21H20O12, charge 0, SMILES O=C1C2=C(O)C=C(O[C@@H]3O[C@H](CO)[C@@H](O)[C@H](O)[C@H]3O)C=C2O/C1=C\C1=CC(O)=C(O)C(O)=C1
- H2O (WATER; mnx:WATER), H2O, charge 0, SMILES [H]O[H]
- H(+) (MNXM1; mnx:PROTON), H, charge 1, SMILES [H+]
- 2',3,4,4',6'-pentahydroxychalcone 4'-O-beta-D-glucoside (MNXM4767; chebi:77622), C21H21O11, charge -1, SMILES O=C(/C=C/C1=CC=C(O)C(O)=C1)C1=C(O)C=C(O[C@@H]2O[C@H](CO)[C@@H](O)[C@H](O)[C@H]2O)C=C1[O-]
- O2 (MNXM735438; chebi:15379), O2, charge 0, SMILES O=O
EC numbers: 1.21.3.6 (aureusidin synthase)

The same reaction in each source database:
- KEGG R08009 (2',3,4,4',6'-peptahydroxychalcone 4'-O-glucoside:oxygen oxidoreductase): 2',3,4,4',6'-Peptahydroxychalcone 4'-O-glucoside + Oxygen <=> Bracteatin 6-O-glucoside + H2O
- MetaCyc RXN-8456: 2',3,4,4',6'-pentahydroxychalcone 4'-O-beta-D-glucoside + dioxygen => bracteatin 6-O-glucoside + H2O
- ModelSEED rxn07799 (2',3,4,4',6'-peptahydroxychalcone 4'-O-glucoside:oxygen oxidoreductase; 2',3,4,4',6'-peptahydroxychalcone 4'-O-glucoside:oxygen; R08009): O2 + H+ + PHC 4'-O-glucoside = H2O + Bracteatin 6-O-glucoside
- ModelSEED rxn24938 (RXN-8456.c): O2 + H+ + pentahydroxychalcone 4'-O-glucoside = H2O + Bracteatin 6-O-glucoside
- ModelSEED rxn24939 (RXN-8456.v): O2 + H+ + pentahydroxychalcone 4'-O-glucoside = H2O + Bracteatin 6-O-glucoside
